Organism: Homo sapiens
Source: PhosphoSitePlus regulatory sites

Modified sites with a known effect (2):
- S157 phosphorylation: GALRRSLsRSMSQEA | domain Telethonin | function: protein degradation; ubiquitination | process: cytoskeletal reorganization | note: affects synchronous release and removal of Ca2 as a consequence of altered t-tubule organization | PMID 24280220; 32937135
- S161 phosphorylation: RSLSRSMsQEAQRG_ | domain Telethonin | function: protein degradation; ubiquitination | process: cytoskeletal reorganization | note: affects synchronous release and removal of Ca2 as a consequence of altered t-tubule organization | PMID 24280220; 32937135

Protein: TCAP (titin-cap)
Protein type: Motility/polarity/chemotaxis
UniProt: O15273
